Torres2019 - Contextualized P. pastoris GSMM under glucose growth and various oxygenation levels (BioModels MODEL1910040001): Transport, Mitochondrial
Organism: Komagataella pastoris
153 reactions and 27 genes.

reaction | equation | compartment | EC | gene rule | PMID
FARCOAtm: Average fatty acyl-CoA transport into mitochondria | Average acyl-CoA [cytosol] -> Average acyl-CoA [mitochondria] | several | - | - | -
FACOAtm: Average fatty acid transport into mitochondria | Average fatty acid [mitochondria] -> Average fatty acid [cytosol] | several | - | - | -
CLPNtm: Cardiolipin transport to cytosol for phospholipid composition | Cardiolipin, yeast-specific [mitochondria] -> Cardiolipin, yeast-specific [cytosol] | several | - | - | -
3C4MOPtm: 3-Carboxy-4-methyl-2-oxopentanoate transport, diffusion, mitochondrial | 3-Carboxy-4-methyl-2-oxopentanoate [cytosol] -> 3-Carboxy-4-methyl-2-oxopentanoate [mitochondria] | several | - | - | -
4ABUTNtm: 4-aminobutanal mitochondrial transport via diffusion | 4-Aminobutanal [cytosol] -> 4-Aminobutanal [mitochondria] | several | - | - | -
4ABUTtm: 4-aminobutanoate mitochondrial transport via diffusion | 4-Aminobutanoate [mitochondria] -> 4-Aminobutanoate [cytosol] | several | - | - | -
4H2OGLTtm: 4-hydroxy-2-oxoglutarate mitochondrial transport via diffusion | 4-Hydroxy-2-oxoglutarate [mitochondria] -> 4-Hydroxy-2-oxoglutarate [cytosol] | several | - | - | -
4HPRO_LTtm: trans-4-hydroxy-L-proline mitochondrial transport via diffusion | trans-4-Hydroxy-L-proline [cytosol] -> trans-4-Hydroxy-L-proline [mitochondria] | several | - | - | -
ADEtm: adenine reversible transport, mitochondria | Adenine [cytosol] <-> Adenine [mitochondria] | several | - | - | -
ARGt2m: arginine mitochondrial transport via proton symport | H+ [cytosol] + L-Arginine [cytosol] -> H+ [mitochondria] + L-Arginine [mitochondria] | several | - | - | -
E4HGLUtm: L-erythro-4-hydroxyglutamate mitochondrial transport via diffusion | L-erythro-4-Hydroxyglutamate [mitochondria] -> L-erythro-4-Hydroxyglutamate [cytosol] | several | - | - | -
E4Ptm: D-erythrose 4-phosphate mtiochondrial transport via diffusion | D-Erythrose 4-phosphate [cytosol] -> D-Erythrose 4-phosphate [mitochondria] | several | - | - | -
FORtrn: Formate transport, nuclear | Formate [mitochondria] -> Formate [cytosol] | several | - | - | -
GSNtm: guanosine facilated transport in mitochondria | H+ [cytosol] + Guanosine [cytosol] -> H+ [mitochondria] + Guanosine [mitochondria] | several | - | - | -
GUAtm: guanine mitochondrial transport via diffusion | Guanine [cytosol] <-> Guanine [mitochondria] | several | - | - | -
IND3ACtm: indole-3-acetate mitochondrial transport via diffusion | Indole-3-acetate [cytosol] <-> Indole-3-acetate [mitochondria] | several | - | - | -
L_LACtm: L-lactate transport, mitochondrial | H+ [cytosol] + L-Lactate [cytosol] -> H+ [mitochondria] + L-Lactate [mitochondria] | several | - | - | -
LYSt2m: Lysine mitochondrial transport via proton symport | H+ [cytosol] + L-Lysine [cytosol] -> H+ [mitochondria] + L-Lysine [mitochondria] | several | - | - | -
HISt2m: histidine mitochondrial transport via proton symport | H+ [cytosol] + L-Histidine [cytosol] -> H+ [mitochondria] + L-Histidine [mitochondria] | several | - | - | -
NMNt2m: NMN mitochondrial transport via proton symport | H+ [cytosol] + Nicotinamide D-ribonucleotide [cytosol] -> H+ [mitochondria] + Nicotinamide D-ribonucleotide [mitochondria] | several | - | - | -
PAN4Ptm: panthetheine 4'-phosphate reversible mitochondrial transport | Pantetheine 4'-phosphate [mitochondria] -> Pantetheine 4'-phosphate [cytosol] | several | - | - | -
PAPtm: Adenosine 3',5'-bisphosphate mitochondrial transport | Adenosine 3',5'-bisphosphate [mitochondria] -> Adenosine 3',5'-bisphosphate [cytosol] | several | - | - | -
PHEt2m: Phenylalanine mitochondrial transport via proton symport | H+ [cytosol] + L-Phenylalanine [cytosol] -> H+ [mitochondria] + L-Phenylalanine [mitochondria] | several | - | - | -
PRPPtm: PRPP reversible transport, mitochondrial | 5-Phospho-alpha-D-ribose 1-diphosphate [cytosol] <-> 5-Phospho-alpha-D-ribose 1-diphosphate [mitochondria] | several | - | - | -
QULNtm: Quinolinate reversible mitochondrial transport | Quinolinate [cytosol] <-> Quinolinate [mitochondria] | several | - | - | -
RIBFLVtm: Riboflavin reversible mitochondrial transport | Riboflavin [cytosol] -> Riboflavin [mitochondria] | several | - | - | -
TRPt2m: tryptophan mitochondrial transport via proton symport | H+ [cytosol] + L-Tryptophan [cytosol] -> H+ [mitochondria] + L-Tryptophan [mitochondria] | several | - | - | -
FRDPtm: Farnesyl diphosphate transport into mitochondria | Farnesyl diphosphate [cytosol] <-> Farnesyl diphosphate [mitochondria] | several | - | - | -
2DDA7Ptm: 2-Dehydro-3-deoxy-D-arabino-heptonate7-phohsphate mitochondrial transport via diffusion | 2-Dehydro-3-deoxy-D-arabino-heptonate 7-phosphate [mitochondria] -> 2-Dehydro-3-deoxy-D-arabino-heptonate 7-phosphate [cytosol] | several | - | - | -
2OXOADPtim: 2-oxoadipate transport out of mitochondria via diffusion | 2-Oxoadipate [mitochondria] -> 2-Oxoadipate [cytosol] | several | - | - | -
2OXOADPTm: 2-oxoadipate shuttle (cytosol/mitochondria) | 2-Oxoglutarate [cytosol] + 2-Oxoadipate [mitochondria] <-> 2-Oxoglutarate [mitochondria] + 2-Oxoadipate [cytosol] | several | - | COBRAProtein242 | -
OXO2Ctm: 2-oxodicarboylate transporter, mitochondrial | 2-Oxoglutarate [mitochondria] + Oxaloglutarate [cytosol] <-> 2-Oxoglutarate [cytosol] + Oxaloglutarate [mitochondria] | several | - | COBRAProtein242 | -
AKGMALtm: alpha-ketoglutarate/malate transporter | L-Malate [cytosol] + 2-Oxoglutarate [mitochondria] -> 2-Oxoglutarate [cytosol] + L-Malate [mitochondria] | several | - | COBRAProtein242 | -
MALSUCCtm: malate/succinate mitochondrial shuttle | L-Malate [cytosol] + Succinate [mitochondria] <-> L-Malate [mitochondria] + Succinate [cytosol] | several | - | COBRAProtein573 or COBRAProtein574 | -
CITtam: citrate transport, mitochondrial | L-Malate [mitochondria] + Citrate [cytosol] <-> L-Malate [cytosol] + Citrate [mitochondria] | several | - | COBRAProtein165 or COBRAProtein727 or COBRAProtein728 | -
CITtbm: citrate transport, mitochondrial | Phosphoenolpyruvate [cytosol] + Citrate [mitochondria] -> Citrate [cytosol] + Phosphoenolpyruvate [mitochondria] | several | - | COBRAProtein165 | -
CITtcm: citrate transport, mitochondrial | Isocitrate [mitochondria] + Citrate [cytosol] <-> Isocitrate [cytosol] + Citrate [mitochondria] | several | - | COBRAProtein165 or COBRAProtein728 | -
MALtm: malate transport, mitochondrial | Phosphate [mitochondria] + L-Malate [cytosol] -> Phosphate [cytosol] + L-Malate [mitochondria] | several | - | COBRAProtein840 or COBRAProtein574 | -
SUCCtm: succinate transport, mitochondrial | Phosphate [mitochondria] + Succinate [cytosol] -> Phosphate [cytosol] + Succinate [mitochondria] | several | - | COBRAProtein574 | -
SUCFUMtm: succinate-fumarate transport, mitochondrial | Fumarate [mitochondria] + Succinate [cytosol] -> Succinate [mitochondria] + Fumarate [cytosol] | several | - | COBRAProtein574 or COBRAProtein942 or COBRAProtein941 | -
FRDcm: fumarate reductase, cytosolic/mitochondrial | FADH2 [mitochondria] + Fumarate [cytosol] -> FAD [mitochondria] + Succinate [cytosol] | several | 1.3.99.1 | COBRAProtein183 | -
34HPPt2m: 3-(4-hydroxyphenyl)pyruvate mitochondrial transport via proton symport | H+ [cytosol] + 3-(4-Hydroxyphenyl)pyruvate [cytosol] -> H+ [mitochondria] + 3-(4-Hydroxyphenyl)pyruvate [mitochondria] | several | - | - | -
3OPHB_5tm: 3-Octaprenyl-4-hydroxybenzoate mitochondrial transport | 3-Hexaprenyl-4-hydroxybenzoate [cytosol] <-> 3-Hexaprenyl-4-hydroxybenzoate [mitochondria] | several | - | - | -
4ABZtm: 4-Aminobenzoate mitochondrial transport via diffusion | 4-Aminobenzoate [cytosol] <-> 4-Aminobenzoate [mitochondria] | several | - | - | -
ACRNtm: O-acetylcarnintine transport into mitochondria via diffusion | O-Acetylcarnitine [cytosol] -> O-Acetylcarnitine [mitochondria] | several | - | - | -
ATPtm_H: ADP/ATP transporter, mitochondrial | ADP [cytosol] + ATP [mitochondria] -> ATP [cytosol] + ADP [mitochondria] | several | - | COBRAProtein162 | -
CRNtim: L-carnitine transport out of mitochondria via diffusion | Carnitine [mitochondria] -> Carnitine [cytosol] | several | - | - | -
DHNPTtm: dhnpt mitochondrial transport | Dihydroneopterin [cytosol] <-> Dihydroneopterin [mitochondria] | several | 5.1.99. | - | -
DHPTtm: Dihydropteroate mitochondrial transport via diffusion | Dihydropteroate [cytosol] <-> Dihydropteroate [mitochondria] | several | - | - | -
D_LACtm: D-lactate transport, mitochondrial | H+ [cytosol] + D-Lactate [cytosol] -> H+ [mitochondria] + D-Lactate [mitochondria] | several | - | - | -
D_LACt2m: D-lactate/pyruvate antiport, mitochondrial | Pyruvate [mitochondria] + D-Lactate [cytosol] <-> Pyruvate [cytosol] + D-Lactate [mitochondria] | several | - | - | -
PYRt2m: pyruvate mitochondrial transport via proton symport | H+ [cytosol] + Pyruvate [cytosol] -> H+ [mitochondria] + Pyruvate [mitochondria] | several | - | - | -
GCALDtm: glycoaldehyde mitochondrial transport | Glycolaldehyde [cytosol] <-> Glycolaldehyde [mitochondria] | several | - | - | -
ID3ACALDtm: indole-3-acetaldehyde mitochondrial transport via diffusion | Indole-3-acetaldehyde [cytosol] <-> Indole-3-acetaldehyde [mitochondria] | several | - | - | -
PANTtm: pantothenate mitochondrial transport | (R)-Pantoate [mitochondria] -> (R)-Pantoate [cytosol] | several | - | - | -
PAtm_PP: phosphatidate reversible transport, mitochondrial, yeast-specific | Phosphatidate, yeast-specific [cytosol] -> Phosphatidate, yeast-specific [mitochondria] | several | - | - | -
PIt2m: phosphate transporter, mitochondrial | H+ [cytosol] + Phosphate [cytosol] -> H+ [mitochondria] + Phosphate [mitochondria] | several | - | COBRAProtein247 | -
2MBALDtm: 2-Methylbutanal transport (mitochondrial) | 2-Methylbutanal [cytosol] <-> 2-Methylbutanal [mitochondria] | several | - | - | -
2MBTOHtm: 2-methyl-1-butanol transport (mitochondrial) | 2-methyl-1-butanol [cytosol] <-> 2-methyl-1-butanol [mitochondria] | several | - | - | -
2MPPALtm: 2-methylpropanal transport (mitochondrial) | 2-methylpropanal [cytosol] <-> 2-methylpropanal [mitochondria] | several | - | - | -
3DH5HPBtm: 3-Hexaprenyl-4,5-dihydroxybenzoate transport, mitochondrial | 3-Hexaprenyl-4,5-dihydroxybenzoate [cytosol] <-> 3-Hexaprenyl-4,5-dihydroxybenzoate [mitochondria] | several | - | - | -
3MBALDtm: 3-methylbutanal transport (mitochondrial) | 3-Methylbutanal [cytosol] <-> 3-Methylbutanal [mitochondria] | several | - | - | -
CTPtm: CTP/CMP antiport | 2 H+ [cytosol] + CTP [cytosol] + CMP [mitochondria] -> 2 H+ [mitochondria] + CMP [cytosol] + CTP [mitochondria] | several | - | COBRAProtein317 | -
IAMOHtm: isoamyl alcohol transport (mitochondrial) | Isoamyl alcohol [cytosol] <-> Isoamyl alcohol [mitochondria] | several | - | - | -
IBUTOHtm: isobutyl alcohol transport (mitochondrial) | Isobutyl alcohol [cytosol] <-> Isobutyl alcohol [mitochondria] | several | - | - | -
IND3ETHtm: Tryptophol transport (mitochondrial) | Indole-3-ethanol [cytosol] <-> Indole-3-ethanol [mitochondria] | several | - | - | -
IPDPtm: Isopentenyl diphosphate transport, mitochondrial | Isopentenyl diphosphate [cytosol] <-> Isopentenyl diphosphate [mitochondria] | several | - | - | -
PACALDtm: Phenylacetaldehyde transport (mitochondrial) | Phenylacetaldehyde [cytosol] <-> Phenylacetaldehyde [mitochondria] | several | - | - | -
PENDPtm: all-trans-Pentaprenyl diphosphate transport, mitochondrial | All trans Pentaprenyl diphosphate [cytosol] <-> All trans Pentaprenyl diphosphate [mitochondria] | several | - | - | -
GLUt7m: Glutamate transport (uniporter), mitochondrial | L-Glutamate [cytosol] -> L-Glutamate [mitochondria] | several | - | COBRAProtein318 | -
THMPPt2m: Thiamine diphosphate transport, mitochondria | Thiamine diphosphate [cytosol] -> Thiamine diphosphate [mitochondria] | several | - | COBRAProtein319 | -
10FTHFtm: 10-Formyltetrahydrofolate mitochondrial transport via diffusion | 10-Formyltetrahydrofolate [cytosol] <-> 10-Formyltetrahydrofolate [mitochondria] | several | - | - | -
5MTHFtm: 5-Methyltetrahydrofolate mitochondrial transport via diffusion | 5-Methyltetrahydrofolate [cytosol] <-> 5-Methyltetrahydrofolate [mitochondria] | several | - | - | -
GLNtm: L-glutamine transport via electroneutral transporter | L-Glutamine [cytosol] <-> L-Glutamine [mitochondria] | several | - | COBRAProtein318 | -
GLYtm: glycine passive transport to mitochondria | Glycine [cytosol] <-> Glycine [mitochondria] | several | - | COBRAProtein318 | -
PPAtm: Propionate transport, diffusion | Propionate [cytosol] <-> Propionate [mitochondria] | several | - | - | -
THFtm: 5,6,7,8-Tetrahydrofolate transport, diffusion, mitochondrial | Tetrahydrofolate [cytosol] <-> Tetrahydrofolate [mitochondria] | several | - | - | -
VALt5m: Valine reversible mitochondrial transport | L-Valine [cytosol] -> L-Valine [mitochondria] | several | - | COBRAProtein318 | -
GTHOXtm: Glutathione disulfide Mitochondrial permease | Oxidized glutathione [cytosol] <-> Oxidized glutathione [mitochondria] | several | - | - | -
H2Stm: h2s transport (diffusion) | Hydrogen sulfide [cytosol] -> Hydrogen sulfide [mitochondria] | several | - | COBRAProtein570 | -
NCAMtm: Nicotinamine Mitochondrial permease | Nicotinamide [cytosol] <-> Nicotinamide [mitochondria] | several | - | - | -
ACHMStm: O-acetyl-L-homoserine mitochondrial permease | O-Acetyl-L-homoserine [cytosol] <-> O-Acetyl-L-homoserine [mitochondria] | several | - | - | -
HOMtm: L-homoserine mitochondrial permease | L-Homoserine [mitochondria] <-> L-Homoserine [cytosol] | several | - | - | -
OROTtm: orotate mitochondrial permease | Orotate [mitochondria] -> Orotate [cytosol] | several | - | - | -
METtm: L-methionine mitochondrial permease | L-Methionine [mitochondria] -> L-Methionine [cytosol] | several | - | COBRAProtein318 | -
TRPtm: L-tryptophan transport | L-Tryptophan [cytosol] -> L-Tryptophan [mitochondria] | several | - | COBRAProtein318 | -
TYRtm: L-tyrosine transport | L-Tyrosine [cytosol] -> L-Tyrosine [mitochondria] | several | - | COBRAProtein318 | -
CYStm: L-cysteine mitochondrial permease | L-Cysteine [mitochondria] -> L-Cysteine [cytosol] | several | - | COBRAProtein318 | -
Stm: sulfur diffusion | Sulfur [cytosol] <-> Sulfur [mitochondria] | several | - | - | -
1PYR5Ctm: 1-Pyrroline-5-carboxylate transport into mitochondria | 1-Pyrroline-5-carboxylate [mitochondria] <-> 1-Pyrroline-5-carboxylate [cytosol] | several | - | - | -
4MOPtm: 4-Methyl-2-oxopentanoate transport into mitochondria | 4-Methyl-2-oxopentanoate [cytosol] <-> 4-Methyl-2-oxopentanoate [mitochondria] | several | - | - | -
METHFtm: 5,10-methenyltetrahydrofolate mitochondrial permease | 5,10-Methenyltetrahydrofolate [cytosol] -> 5,10-Methenyltetrahydrofolate [mitochondria] | several | - | - | - Closed in the default model.
GTHRDtm: Glutathione transport into mitochondria | Reduced glutathione [mitochondria] <-> Reduced glutathione [cytosol] | several | - | - | -
ACSERtm: O-acetyl-L-serine mitochondrial permease | O-Acetyl-L-serine [cytosol] -> O-Acetyl-L-serine [mitochondria] | several | - | - | -
ACORNtm: N2-acetyl-L-ornithine mitochondrial permease | N-Acetylornithine [cytosol] -> N-Acetylornithine [mitochondria] | several | - | - | - Closed in the default model.
ACACtm: acetoacetate mitochondrial membrane diffusion | Acetoacetate [cytosol] -> Acetoacetate [mitochondria] | several | - | - | -
NADtm: Mitochondrial NAD+ transporter, involved in the transport of NAD+ into the mitochondria | NAD+ [cytosol] <-> NAD+ [mitochondria] | several | - | COBRAProtein571 or COBRAProtein572 | -
FEt1m: Fe2 transport into mitochondria via diffusion | Fe2+ [cytosol] <-> Fe2+ [mitochondria] | several | - | - | -
DHORtm: dihydroorotate mitochondrial permease | (S)-Dihydroorotate [cytosol] -> (S)-Dihydroorotate [mitochondria] | several | - | - | -
THRtm: L-threonine mitochondrial permease | L-Threonine [cytosol] -> L-Threonine [mitochondria] | several | - | COBRAProtein318 | -
2HETHPPtm: Mitochondrial membrane transporter | 2-(alpha-Hydroxyethyl)thiamine diphosphate [cytosol] <-> 2-(alpha-Hydroxyethyl)thiamine diphosphate [mitochondria] | several | - | COBRAProtein319 | -
2MOPtm: (S)-Methylmalonate semialdehyde transport to the mitochondria | (S)-Methylmalonate semialdehyde [cytosol] <-> (S)-Methylmalonate semialdehyde [mitochondria] | several | - | - | -
ACCOAtm: Acetyl-CoA mitochondrial permease | Acetyl-CoA [mitochondria] -> Acetyl-CoA [cytosol] | several | - | - | - Closed in the default model.
ALACtm: 2-acetolactate mitochondrial permease | (S)-2-Acetolactate [mitochondria] <-> (S)-2-Acetolactate [cytosol] | several | - | - | -
CBPtm: carbamoyl phosphate mitochondrial permease | Carbamoyl phosphate [cytosol] <-> Carbamoyl phosphate [mitochondria] | several | - | - | -
CPPPG3tm: coproporphyrinogen III mitochondrial permease | Coproporphyrinogen III [cytosol] <-> Coproporphyrinogen III [mitochondria] | several | - | - | -
HCITtm: Homocitrate transport into mitochondria | Homocitrate [cytosol] <-> Homocitrate [mitochondria] | several | - | - | -
LCADtm: lactaldehyd mitochondrial permease | L-Lactaldehyde [cytosol] <-> L-Lactaldehyde [mitochondria] | several | - | - | -
LKYNRtm: L-kynurenine mitochondrial permease | L-Kynurenine [cytosol] <-> L-Kynurenine [mitochondria] | several | - | - | -
SERtm: L-Serine mitochondrial permease | L-Serine [cytosol] -> L-Serine [mitochondria] | several | - | COBRAProtein318 | -
TTC_GGDPtm: trans,trans,cis-Geranylgeranyl diphosphate transport into mitochondria | trasn,trans,cis-Geranylgeranyl diphosphate [cytosol] <-> trasn,trans,cis-Geranylgeranyl diphosphate [mitochondria] | several | - | - | -
23DHMPtm: (R)-2,3-Dihydroxy-3-methylpentanoate mitochondrial transport | (R)-2,3-Dihydroxy-3-methylpentanoate [mitochondria] <-> (R)-2,3-Dihydroxy-3-methylpentanoate [cytosol] | several | - | - | -
DHFtm: dihydrofolate reversible mitochondrial transport | 7,8-Dihydrofolate [cytosol] -> 7,8-Dihydrofolate [mitochondria] | several | - | - | -
PROtm: L-proline transport, mitochondrial | L-Proline [cytosol] -> L-Proline [mitochondria] | several | - | COBRAProtein318 | -
HEXDPtm: all-trans-Hexaprenyl diphosphate Mitochondrial permease | all-trans-Hexaprenyl diphosphate [cytosol] <-> all-trans-Hexaprenyl diphosphate [mitochondria] | several | - | - | -
ACPtm: Acyl carrier protein transport, mitochondrial | acyl carrier protein [mitochondria] <-> acyl carrier protein [cytosol] | several | - | - | -
2DHPtm: 2-Dehydropantoate mitochondrial transport | 2-Dehydropantoate [cytosol] -> 2-Dehydropantoate [mitochondria] | several | - | - | -
3C3HMPtm: 2-Isopropylmalate transport, diffusion, mitochondrial | 3-Carboxy-3-hydroxy-4-methylpentanoate [mitochondria] -> 3-Carboxy-3-hydroxy-4-methylpentanoate [cytosol] | several | - | - | -
3MOBtm: 3-methyl-2-oxobutanoate transport, diffusion, mitochondrial | 3-Methyl-2-oxobutanoate [mitochondria] -> 3-Methyl-2-oxobutanoate [cytosol] | several | - | - | -
3MOPtm: 3-Methyl-2-oxopentanoate transport, diffusion, mitochondrial | (S)-3-Methyl-2-oxopentanoate [cytosol] <-> (S)-3-Methyl-2-oxopentanoate [mitochondria] | several | - | - | -
4HBZtm: 4-Hydroxybenzoate mitochondrial transport | 4-Hydroxybenzoate [cytosol] <-> 4-Hydroxybenzoate [mitochondria] | several | - | - | -
5AOPtm: 5-Aminolevulinate mitochondrial transport | 5-Aminolevulinate [mitochondria] -> 5-Aminolevulinate [cytosol] | several | - | - | -
ACALDtm: acetaldehyde mitochondrial diffusion | Acetaldehyde [cytosol] -> Acetaldehyde [mitochondria] | several | - | - | -
ACtm: acetate transport, mitochondrial | Acetate [cytosol] <-> Acetate [mitochondria] | several | - | - | -
AHCYStm: S-adenosyl-L-homocysteine reversible transport, mitochondrial | S-Adenosyl-L-homocysteine [mitochondria] -> S-Adenosyl-L-homocysteine [cytosol] | several | - | - | -
AMETtm: S-Adenosyl-L-methionine reversible transport, mitochondrial | S-Adenosyl-L-methionine [cytosol] -> S-Adenosyl-L-methionine [mitochondria] | several | - | COBRAProtein670 | -
CO2tm: CO2 transport (diffusion), mitochondrial | CO2 [mitochondria] -> CO2 [cytosol] | several | - | - | -
CRNCARtm: carnithine-acetylcarnithine carrier, mitochondrial | Carnitine [mitochondria] + O-Acetylcarnitine [cytosol] -> O-Acetylcarnitine [mitochondria] + Carnitine [cytosol] | several | - | COBRAProtein731 | -
DHAPtm: dihydroxyacetone phosphate transport, mitochondrial | Dihydroxyacetone phosphate [mitochondria] <-> Dihydroxyacetone phosphate [cytosol] | several | - | - | -
ETOHtm: ethanol transport to mitochondria (diffusion) | Ethanol [mitochondria] -> Ethanol [cytosol] | several | - | - | -
FADFMNtm: FAD/FMN antiport | FAD [cytosol] + FMN [mitochondria] -> FMN [cytosol] + FAD [mitochondria] | several | - | COBRAProtein762 | -
GLYC3Ptmc: glycerol-3-phosphate shuttle | Glycerol 3-phosphate [cytosol] <-> Glycerol 3-phosphate [mitochondria] | several | - | - | -
H2Otm: H2O transport, mitochondrial | H2O [mitochondria] -> H2O [cytosol] | several | - | - | -
HMGCOAtm: Hydroxymethylglutaryl-CoA reversible mitochondrial transport | Hydroxymethylglutaryl-CoA [mitochondria] -> Hydroxymethylglutaryl-CoA [cytosol] | several | - | - | -
NH4tm: NH3 mitochondrial transport | Ammonium [mitochondria] -> Ammonium [cytosol] | several | - | - | -
O2tm: O2 transport (diffusion) | Oxygen [cytosol] -> Oxygen [mitochondria] | several | - | - | -
OAAt2m: oxaloacetate transport, mitochondrial | H+ [cytosol] + Oxaloacetate [cytosol] -> H+ [mitochondria] + Oxaloacetate [mitochondria] | several | - | COBRAProtein570 | -
ORNt3m: ornithine mitochondrial transport via proton antiport | H+ [cytosol] + Ornithine [mitochondria] -> H+ [mitochondria] + Ornithine [cytosol] | several | - | COBRAProtein863 or COBRAProtein864 | -
PPPG9tm: protoporphyrinogen IX mitochondrial transport | Protoporphyrinogen IX [cytosol] <-> Protoporphyrinogen IX [mitochondria] | several | - | - | -
GTPt2m: GTP/GDP translocase, mitochondrial (electroneutral) | H+ [cytosol] + GTP [cytosol] + GDP [mitochondria] -> H+ [mitochondria] + GDP [cytosol] + GTP [mitochondria] | several | - | COBRAProtein1010 | -
2OBUTtm: 2obut transporter (mitochondrial) | 2-Oxobutanoate [cytosol] <-> 2-Oxobutanoate [mitochondria] | several | - | - | -
ALAtmi: Alanine transport from mitochondia to cytoplasm | L-Alanine [mitochondria] -> L-Alanine [cytosol] | several | - | COBRAProtein318 | -
2PHETOHtm: 2-phenylethanol reversible transport, mitochondrial | 2-Phenylethanol [mitochondria] <-> 2-Phenylethanol [cytosol] | several | - | - | -
PStm_PP: phosphatidylserine mitochondrial  transport, yeast-specific | phosphatidylserine, yeast-specific [cytosol] <-> phosphatidylserine, yeast-specific [mitochondria] | several | - | - | -
COAtim: CoA transporter (mitochondrial), irreversible | CoA [cytosol] -> CoA [mitochondria] | several | - | COBRAProtein1011 | -
PEtm_PP: phosphatidylethanolamine mitochondrial transport, yeast-specific | phosphatidylethanolamine, yeast-specific [mitochondria] -> phosphatidylethanolamine, yeast-specific [cytosol] | several | - | - | -
UTPtm: UTP/UMP antiport | 2 H+ [cytosol] + UTP [cytosol] + UMP [mitochondria] -> 2 H+ [mitochondria] + UMP [cytosol] + UTP [mitochondria] | several | - | COBRAProtein317 | -
ILEtmi: Isoleucine transport from mitochondria to cytosol | L-Isoleucine [mitochondria] -> L-Isoleucine [cytosol] | several | - | COBRAProtein318 | -
PIt5m: phosphate transport via hydroxide ion symport, mitochondrial | Phosphate [cytosol] + hydroxide ion [mitochondria] <-> Phosphate [mitochondria] + hydroxide ion [cytosol] | several | - | COBRAProtein1019 | -
ASNt2m: asparagine mitochondrial transport via proton transport | H+ [cytosol] + L-Asparagine [cytosol] -> H+ [mitochondria] + L-Asparagine [mitochondria] | several | - | - | -
ASNtm: L-asparagine transport, mitochondrial | L-Asparagine [mitochondria] -> L-Asparagine [cytosol] | several | - | COBRAProtein318 | -
ASPt2m: aspartate mitochondrial transport via proton symport | H+ [cytosol] + L-Aspartate [cytosol] -> H+ [mitochondria] + L-Aspartate [mitochondria] | several | - | - | -
ASPGLU2m: Aspartate-glutamate transporter | L-Glutamate [cytosol] + L-Aspartate [mitochondria] -> L-Glutamate [mitochondria] + L-Aspartate [cytosol] | several | - | COBRAProtein318 or COBRAProtein1009 | -